GPAM, glycerol-3-phosphate acyltransferase, mitochondrial (Homo sapiens)

Lipid-related gene in the LIPID MAPS Proteome Database (LMP000362). Gene ID 57678. UniProt Q86T70.

Synonyms: GPAT; GPAT1
Map Location: 10q25.2
Summary: This gene encodes a mitochondrial enzyme which prefers saturated fatty acids as its substrate for the synthesis of glycerolipids. This metabolic pathway's first step is catalyzed by the encoded enzyme. Two forms for this enzyme exist, one in the mitochondria and one in the endoplasmic reticulum. Two alternatively spliced transcript variants have been described for this gene. [provided by RefSeq, Oct 2011]
Reactome pathways: Activation of gene expression by SREBF (SREBP); Synthesis of PA
GO function: glycerol-3-phosphate O-acyltransferase activity (IEA)
GO process: phospholipid biosynthetic process (IEA)
GO component: plasma membrane (IEA)
Domains: Glycerol-3-phosphate O-acyltransferase/Dihydroxyacetone phosphate acyltransferase; Glycerol-3-phosphate acyltransferase, PlsB; Phospholipid/glycerol acyltransferase